F2L
Type: peptide

Targets:
- FPR2 [Fpr2] (agonist, full agonist; pEC50 6.4; mouse; PMID 17237393)
- FPR3 [FPR3] (agonist, full agonist, selective; pEC50 8.0-8.2; human; PMID 15623572, 21709160)